Type: complex
Organism: Homo sapiens

Curated causal relations that act on it:
- CCNY (Cyclin-Y) is a component of [this complex].
  Evidence (PMID 19524571): A novel cyclin, CCNY, was identified as a PFTK1 interacting protein in a yeast two-hybrid screen. The cyclin box in CCNY and the PFTAIRE motif in PFTK1 are both required for the interaction which was confirmed by in vivo and in vitro assays.
- CDK14 (Cyclin-dependent kinase 14) is a component of [this complex].
  Evidence (PMID 19524571): A novel cyclin, CCNY, was identified as a PFTK1 interacting protein in a yeast two-hybrid screen. The cyclin box in CCNY and the PFTAIRE motif in PFTK1 are both required for the interaction which was confirmed by in vivo and in vitro assays.

Regulated entity: CyclinY/CDK14
Identifier: SIGNOR-C541
Members: CDK14, CCNY